EC 2.4.1.17, glucuronosyltransferase (SABIO-RK enzyme)
Other names: UDPGT; uridine diphosphoglucuronyltransferase; UDP-glucuronate beta-D-glucuronosyltransferase (acceptor-unspecific); 1-naphthol glucuronyltransferase; 1-naphthol-UDP-glucuronosyltransferase; 17beta-hydroxysteroid UDP-glucuronosyltransferase; 3alpha-hydroxysteroid UDP-glucuronosyltransferase; 4-hydroxybiphenyl UDP-glucuronosyltransferase; 4-methylumbelliferone UDP-glucuronosyltransferase; 4-nitrophenol UDP-glucuronyltransferase; 4-nitrophenol UDPGT; 17-OH steroid UDPGT; 3-OH androgenic UDPGT; bilirubin uridine diphosphoglucuronyltransferase; bilirubin UDP-glucuronosyltransferase; bilirubin monoglucuronide glucuronyltransferase; bilirubin UDPGT; bilirubin glucuronyltransferase; ciramadol UDP-glucuronyltransferase; estriol UDP-glucuronosyltransferase; estrone UDP-glucuronosyltransferase; uridine diphosphoglucuronosyltransferase; uridine diphosphoglucuronate-bilirubin glucuronoside glucuronosyltransferase; uridine diphosphoglucuronate-bilirubin glucuronosyltransferase; uridine diphosphoglucuronate-estriol glucuronosyltransferase; uridine diphosphoglucuronate-estradiol glucuronosyltransferase; uridine diphosphoglucuronate-4-hydroxybiphenyl glucuronosyltransferase; uridine diphosphoglucuronate-1,2-diacylglycerol glucuronosyltransferase; uridine diphosphoglucuronate-estriol 16alpha-glucuronosyltransferase; uridine diphosphoglucuronosyltransferase; GT; morphine glucuronyltransferase; p-hydroxybiphenyl UDP glucuronyltransferase; p-nitrophenol UDP-glucuronosyltransferase; p-nitrophenol UDP-glucuronyltransferase; p-nitrophenylglucuronosyltransferase; p-phenylphenol glucuronyltransferase; phenyl-UDP-glucuronosyltransferase; PNP-UDPGT; UDP glucuronate-estradiol-glucuronosyltransferase; UDP glucuronosyltransferase; UDP glucuronate-estriol glucuronosyltransferase; UDP glucuronic acid transferase; UDP glucuronyltransferase; UDP-glucuronate-4-hydroxybiphenyl glucuronosyltransferase; UDP-glucuronate-bilirubin glucuronyltransferase; UDP-glucuronosyltransferase; UDP-glucuronyltransferase; UDPGA transferase; UDPGA-glucuronyltransferase; uridine diphosphoglucuronate-bilirubin glucuronosyltransferase; uridine diphosphate glucuronyltransferase; uridine 5'-diphosphoglucuronyltransferase; uridine diphosphoglucuronosyltransferase
Class: Transferases > Glycosyltransferases > Hexosyltransferases

Reactions measured:
- Acceptor + UDPglucuronate <-> UDP + beta-D-Glucuronide
- UDPglucuronate + Estrone <-> UDP + Estrone glucuronide
- 2 UDPglucuronate + Bilirubin <-> 2 UDP + Bilirubin beta-diglucuronide
- UDPglucuronate + 5alpha-Androstane-3alpha-ol-17-one <-> UDP + Androsterone glucuronide
- UDPglucuronate + Testosterone <-> UDP + Testosterone glucuronide
- UDPglucuronate + Retinoate <-> UDP + all-trans-Retinoyl-beta-glucuronide
- UDPglucuronate + Estradiol-17beta <-> UDP + Estradiol-17beta 3-glucuronide
- UDPglucuronate + 3alpha-Hydroxy-5beta-androstan-17-one <-> UDP + Etiocholan-3alpha-ol-17-one 3-glucuronide
- UDPglucuronate + 2-Methoxyestrone <-> UDP + 2-Methoxyestrone 3-glucuronide
- UDPglucuronate + 2-Methoxyestradiol-17beta <-> UDP + 2-Methoxy-estradiol-17beta 3-glucuronide
- UDPglucuronate + Estriol <-> UDP + 16-Glucuronide-estriol
- UDPglucuronate + Cyanidin 3-O-(6-O-malonyl-beta-D-glucoside) <-> UDP + Cyanidin 3-O-beta-2-O-beta-glucuronosyl-6-O-malonylglucopyranoside
- UDPglucuronate + 2-Hydroxyestradiol <-> UDP + 2-Hydroxyestradiol O-glucuronide
- UDPglucuronate + 2-Hydroxyestrone <-> UDP + 2-Hydroxyestrone O-glucuronide
- UDPglucuronate + 4-Hydroxyestradiol <-> UDP + 4-Hydroxyestradiol O-glucuronide
- UDPglucuronate + 4-Hydroxyestrone <-> UDP + 4-Hydroxyestrone O-glucuronide
- UDPglucuronate + Buprenorphine <-> UDP + Buprenorphine O-glucuronide
- UDPglucuronate + Nalorphine <-> UDP + Nalorphine O-glucuronide
- UDPglucuronate + 4-Hydroxyretinoic acid <-> UDP + 4-Hydroxy-all-trans-retinoyl-4-O-beta-glucuronide
- UDPglucuronate + Scopoletin <-> UDP + Scopoletin O-glucuronide
- UDPglucuronate + Ketoprofen <-> UDP + Ketoprofen glucuronide
- UDPglucuronate + Gemfibrozil <-> UDP + Gemfibrozil glucuronide
- UDPglucuronate + Androstanediol <-> UDP + Androstanediol glucuronide
- UDPglucuronate + Morphine <-> UDP + Morphine-3-glucuronide
- UDPglucuronate + alpha-Naphthol <-> UDP + 1-Naphthol glucuronide
- UDPglucuronate + Naproxen <-> UDP + Naproxen glucuronide
- UDPglucuronate + Diclofenac <-> UDP + Diclofenac beta-D-glucuronoside
- UDPglucuronate + N-Hydroxyamino-1-methyl-6-phenylimidazo(4,5-b)pyridine <-> N-Hydroxyamino-1-methyl-6-phenylimidazo(4,5-b)pyridine-N2-glucuronide
- UDPglucuronate + N-Hydroxyamino-1-methyl-6-phenylimidazo(4,5-b)pyridine <-> N-Hydroxyamino-1-methyl-6-phenylimidazo(4,5-b)pyridine-N3-glucuronide
- UDPglucuronate + 4-Methylumbelliferone <-> UDP + 4-Methylumbelliferone glucuronide
- UDPglucuronate + Chrysin <-> UDP + Chrysin beta-D-glucuronide
- UDPglucuronate + 2,6-Dihydroxyanthraquinone <-> UDP + 2,6-Dihydroxyanthraquinone beta-D-glucuronide
- UDPglucuronate + Eugenol <-> UDP + Eugenol beta-D-glucuronide
- UDPglucuronate + Curcumin <-> UDP + Curcumin beta-D-glucuronide
- UDPglucuronate + Phloretin <-> UDP + Phloretin beta-D-glucuronide
- UDPglucuronate + Umbelliferone <-> UDP + Umbelliferone glucuronide
- UDPglucuronate + Entacapone <-> UDP + Entacapone glucuronide
- UDPglucuronate + 8-Hydroxyquinoline <-> UDP + 8-Hydroxyquinoline glucuronide
- UDPglucuronate + 6alpha-Hydroxyprogesterone <-> UDP + 6alpha-Hydroxyprogesterone glucuronide
- UDPglucuronate + 11alpha-Hydroxyprogesterone <-> UDP + 11alpha-Hydroxyprogesterone glucuronide
- UDPglucuronate + 16alpha-Hydroxyprogesterone <-> UDP + 16alpha-Hydroxyprogesterone glucuronide
- UDPglucuronate + 21-Hydroxyprogesterone <-> UDP + 21-Hydroxyprogesterone glucuronide
- UDPglucuronate + 4-(Trifluoromethyl)umbelliferone <-> UDP + 7-Hydroxy-4-trifluoromethylcoumarin glucuronide
- UDPglucuronate + Etoposide <-> UDP + Glucuronosyletoposide
- UDPglucuronate + Clozapine <-> UDP + Clozapine beta-D-glucuronide
- UDPglucuronate + trans-Androsterone <-> UDP + trans-Androsterone beta-D-glucuronide
- UDPglucuronate + Imipramine <-> UDP + Imipramine beta-D-glucuronide
- UDPglucuronate + Cyproheptadine <-> UDP + Cyproheptadine beta-D-glucuronide
- UDPglucuronate + Tigogenin <-> UDP + Tigogenin beta-D-glucuronide
- UDPglucuronate + Serotonin <-> UDP + Serotonin beta-D-glucuronoside
- UDPglucuronate + Aldosterone <-> UDP + Aldosterone beta-D-glucuronide
- UDPglucuronate + 5alpha-Dihydroaldosterone <-> UDP + 5alpha-Dihydroaldosterone beta-D-glucuronide
- UDPglucuronate + 3alpha,5beta-Tetrahydroaldosterone <-> UDP + 3alpha,5beta-Tetrahydroaldosterone beta-D-glucuronide
- UDPglucuronate + 5beta-Tetrahydrocortisone <-> UDP + 5beta-Tetrahydrocortisone beta-D-glucuronide
- UDPglucuronate + Denopamine <-> UDP + Denopamine beta-D-glucuronide
- UDPglucuronate + Levofloxacin <-> UDP + Levofloxacin beta-D-glucuronide
- UDPglucuronate + Grepafloxacin <-> UDP + Grepafloxacin beta-D-glucuronide
- UDPglucuronate + Moxifloxacin <-> UDP + Moxifloxacin beta-D-glucuronide
- UDPglucuronate + DU-6859 <-> UDP + Sitafloxacin beta-D-glucuronide
- UDPglucuronate + Zidovudine <-> UDP + 3'-Azido-3'-deoxythymidine beta-D-glucuronide
- UDPglucuronate + Morphine <-> UDP + Morphine-6-glucuronide
- UDPglucuronate + Codeine <-> UDP + Codeine beta-D-glucuronide
- UDPglucuronate + Ethynyl estradiol <-> UDP + Ethinylestradiol 3-glucuronide
- UDPglucuronate + 4-Octylphenol <-> UDP + 4-n-Octylphenol glucuronide
- UDPglucuronate + 4-tert-Octylphenol <-> Unknown + UDP
- UDPglucuronate + Bisphenol A <-> UDP + Bisphenol A glucuronide
- UDPglucuronate + Diethylstilbestrol <-> UDP + Diethylstilbestrol glucuronide
- UDPglucuronate + 4-Hydroxybiphenyl <-> UDP + 4-Hydroxybiphenyl glucuronide
- UDPglucuronate + Bilirubin <-> UDP + Bilirubin-glucuronoside
- UDPglucuronate + Bilirubin <-> UDP + Bilirubin C12-monoglucuronide
- UDPglucuronate + p-Nitrophenol <-> UDP + p-Nitrophenyl-beta-D-glucuronide
- UDPglucuronate + SN-38 <-> UDP + SN38 glucuronide